Reaction: a long-chain fatty acid (MNXM726854) + a reduced flavin (MNXM728238) + O2 (MNXM735438) = an omega-hydroxy fatty acid (MNXM729098) + an oxidized flavin (MNXM729100) + H2O (WATER)
Not balanced or not checked.
Compounds:
- a long-chain fatty acid (MNXM726854; metacycM:Long-Chain-Fatty-Acids), C13H24O2*, charge -1, SMILES [*]CCCCCCCCCCCCC(=O)[O-]
- a reduced flavin (MNXM728238; chebi:62787), C12H11N4O2*, charge 0, SMILES [*]N1C2=CC(C)=C(C)C=C2NC2=C1NC(=O)NC2=O
- O2 (MNXM735438; chebi:15379), O2, charge 0, SMILES O=O
- an omega-hydroxy fatty acid (MNXM729098; chebi:76307), C2H3O3*, charge -1, SMILES O=C([O-])[*]CO
- an oxidized flavin (MNXM729100; chebi:60531), C12H8N4O2*, charge -1, SMILES [*]N1C2=CC(C)=C(C)C=C2N=C2C(=O)[N-]C(=O)N=C21
- H2O (WATER; mnx:WATER), H2O, charge 0, SMILES [H]O[H]

The same reaction in each source database:
- MetaCyc: a long-chain fatty acid + dioxygen + a reduced [NADPH-hemoprotein reductase] => an omega-hydroxy long-chain fatty acid + an oxidized [NADPH-hemoprotein reductase] + H2O

Names: long-chain fatty acid omega-monooxygenase
EC numbers: 1.14.14.80 (long-chain fatty acid omega-monooxygenase)
Source identifiers: MetaCyc RXN-16394
MetaNetX MNXR120052
